Hoxa9-Meis1-Pbx3 complex
Mus musculus, CORUM

Functions: regulation of transcription, DNA-templated; transcription factor activity, sequence-specific DNA binding; DNA binding
Disease: Hox-induced murine leukemia (PMID:25911551).
Purification: coimmunoprecipitation
Reference: PMID 25911551

Subunits (3):
- Meis1 (Meis homeobox 1): Homeobox protein Meis1
- Pbx3 (pre B cell leukemia homeobox 3): Pre-B-cell leukemia transcription factor 3 
- Hoxa9 (homeobox A9): Homeobox protein Hox-A9
